DAL80 (SGD:S000001742)
Organism: Saccharomyces cerevisiae S288C
Type: Gene Ontology causal activity model

Annotated activities:
- DAL80 has DNA-binding transcription factor activity, RNA polymerase II-specific [direct assay: PMID 8045902]
- DAL80 acts in negative regulation of transcription by RNA polymerase II [mutant phenotype: PMID 8045902]
- DAL80 acts in nitrogen catabolite repression of transcription [mutant phenotype: PMID 6757722]
- DAL80 has sequence-specific DNA binding [direct assay: PMID 8376332]
- DAL80 has zinc ion binding [automatically integrated combinatorial: PMID 30358795]
Other statements:
- DAL80 (located in nucleus) [direct assay: PMID 11443099]